# geranyl diphosphate:tRNA 5-methylaminomethyl-2-thiouridine34 geranyltransferase
KEGG reaction R12581

Equation:
Geranyl diphosphate + tRNA containing 5-[(methylamino)methyl]-2-thiouridylate <=> 5-Methylaminomethyl-2-(S-geranyl)thiouridine in tRNA + Diphosphate

Compounds:
* Diphosphate (C00013, H4P2O7)
* Geranyl diphosphate (C00341, C10H20O7P2)
* tRNA containing 5-[(methylamino)methyl]-2-thiouridylate (C04728, C11H18N3O8PS(C5H8O6PR)n(C5H8O6PR)n)
* 5-Methylaminomethyl-2-(S-geranyl)thiouridine in tRNA (C22266)

Enzymes:
* tRNA 2-selenouridine synthase (EC 2.9.1.3)

Cross-references:
* RHEA: 14088
